Pathway figure: Heatmap of DEGs in the carotenoid biosynthetic pathway of Disanthus cercidifolius subsp
Paper: Transcriptomic and metabolic analysis unveils the mechanism behind leaf color development in Disanthus cercidifolius var. longipes
. Xiaoming Tian, et al. Front Mol Biosci. 2024;11(NA). PMC10876866, F7
Possible Homo sapiens genes, matched automatically to the figure's text: CTH, SLC2A1, CAD, DFFB, ACOD1, LYST, PTPRF

Caption: Heatmap of DEGs in the carotenoid biosynthetic pathway of Disanthus cercidifolius subsp. longipes. C3H, p-coumarate 3-hydroxylase; HCT, hydroxycinnamoyl-CoA shikimate/quinate hydroxycinnamoyl transferase; C3′H, p-coumaroyl shikimate 3′hydroxylase; CCR, cinnamoyl-CoA reductase; CAD, cinnamyl alcohol dehydrogenase; CSE, caffeoyl shikimate esterase; F5H, ferulate 5-hydroxylase; CHR, chalcone reductase; CHS, chalcone synthase; CHI, chalcone isomerase; IFS, isoflavone synthase; F3H, flavanone 3-hydroxylase; FNS, flavone synthase; F3′H, flavonoid 3′-hydroxylase; F3′5′H, flavonoid 3′5′-hydroxylase; DFR, dihydroflavonol 4-reductase; FLS, flavonol synthase; LAR, leucoanthocyanidin reductase; ANS, anthocyanin synthase; ANR, anthocyanidin reductase; UFGT, UDP-glucose flavonoid glycosyltransferase
